CABP1-CACNA1C complex
Rattus norvegicus, CORUM

Functions: regulation of voltage-gated calcium channel activity; postsynaptic density
Cell line: brain
Purification: coimmunoprecipitation
Reference: PMID 15140941

Subunits (2):
- Cabp1 (calcium binding protein 1): Calcium-binding protein 1 
- Cacna1c (calcium voltage-gated channel subunit alpha1 C): Voltage-dependent L-type calcium channel subunit alpha-1C
